Curated chemical-gene interactions, Comparative Toxicogenomics Database
Organism: organism not stated

Interactions in context:
- the compound binds to and results in decreased activity of HRH1 protein (PMID 11291777)

Effects on cell and tissue processes:
- the compound results in decreased histamine secretion mediated by immunoglobulin, in Mast Cells (PMID 11291777)
- the compound results in decreased histamine secretion mediated by immunoglobulin, in Basophils (PMID 11291777)

Compound: azatadine (MeSH C006656)
